TSKU (Homo sapiens): relations recorded in Comparative Toxicogenomics Database
Pathway Commons computed the links between genes from records about chemicals. Many just mean that two genes share a chemical or a treatment in the cited papers.

TSKU has its expression controlled by AHR [PMID 22071320]; EGF [PMID 24758408]; NRIP1 [PMID 22071320]; PPARA [PMID 19710929].
TSKU has its state changed by ADIPOQ [PMID 19081562, 22071320]; AHR [PMID 22071320]; AKR1C3 [PMID 19010312, 20036328, 22071320]; BMP15 [PMID 22071320, 22366471]; BMP2 [PMID 22071320, 23313114]; CGA [PMID 19501113, 20378682, 22071320, 22451503]; CGB3 [PMID 8263139, 18191855, 19368227, 20130263, 22071320, 22429990 and 2 more]; CGB5 [PMID 8263139, 18191855, 19368227, 20130263, 22071320, 22429990 and 2 more]; CGB8 [PMID 8263139, 18191855, 19368227, 20130263, 22071320, 22429990 and 2 more]; COMT [PMID 15288375, 22071320]; CYP19A1 [PMID 9435150, 16024248, 16030167, 16054388, 16569475, 21259292 and 4 more]; CYP1A1 [PMID 22071320, 31374317]; CYP2C19 [PMID 9714305, 22071320]; ESR1 [PMID 16061840, 22071320]; ESRRA [PMID 20351196, 22071320]; FGF8 [PMID 22071320]; FGF9 [PMID 22071320, 22798350]; FSHB [PMID 8263139, 17028438, 18535249, 19081562, 19501113, 22067323 and 12 more]; GDF9 [PMID 22071320, 22366471]; HSD17B1 [PMID 16054388, 18855374, 22071320]; HSD17B12 [PMID 16166196, 17280614, 17641292, 22071320]; HSD17B2 [PMID 16054388, 22071320]; HSD17B4 [PMID 16054388, 22071320]; HSD17B7 [PMID 16054388, 22071320]; IGF1 [PMID 17656051, 19081562, 21239528, 21315524, 22071320, 22798350 and 2 more].
TSKU has its state changed by IGF2 [PMID 22071320, 24055520]; LHB [PMID 8263139, 19394185, 22071320, 23433069]; NAMPT [PMID 22071320, 23315983]; PRL [PMID 2943108, 12650681, 22071320]; SULT1E1 [PMID 22071320]; TGFB1 [PMID 18635743, 22071320]; TNF [PMID 16030167, 22071320].
TSKU is affected by 1,1,1-Trichloro-2-(o-chlorophenyl)-2-(p-chlorophenyl)ethane [PMID 19371625]; 17beta-estradiol [PMID 14605097, 21185374, 22071320, 23019147, 24758408]; 17beta-hydroxy-5alpha-androstan-3-one [PMID 29581250]; 2,3,7,8-tetrachlorodibenzodioxine [PMID 19933214, 20106945, 20702594, 21215274, 21570461, 21632981 and 4 more]; 2-methylcholine [PMID 21179406]; CGP 52608 [PMID 28238834]; N(alpha)-methyl-L-tryptophan [PMID 31054353]; afimoxifene [PMID 21233418]; aflatoxin B1 [PMID 19770486, 20106945, 27153756]; all-trans-retinoic acid [PMID 33167477]; antimycin A [PMID 33512557]; aristolochic acid A [PMID 33212167]; benzo[a]pyrene [PMID 15735009, 20064835, 20106945, 21569818, 21632981, 22316170 and 4 more]; benzo[a]pyrene diol epoxide I [PMID 20382639]; bisphenol A [PMID 19371625, 21786754, 25181051, 27177772, 29275510, 30903817 and 2 more]; butanal [PMID 26079696]; calcitriol [PMID 21592394]; chloropicrin [PMID 26352163]; cisplatin [PMID 27392435]; cyclosporin A [PMID 20106945, 25562108]; estrogen [PMID 21233418]; genistein [PMID 19371625, 23019147, 26865667]; graphene oxide [PMID 33219560, 33219576]; leflunomide [PMID 24136188, 28988120]; medroxyprogesterone acetate [PMID 20843944].
TSKU is affected by paracetamol [PMID 29067470, 33387578]; phenobarbital [PMID 19084549]; picoxystrobin [PMID 33512557]; pirinixic acid [PMID 19710929]; rifampicin [PMID 24552687, 27177772]; rotenone [PMID 33512557]; temozolomide [PMID 31758290]; testosterone [PMID 21592394]; tris(2-butoxyethyl) phosphate [PMID 29024780]; urethane [PMID 28818685]; valproic acid [PMID 25979313]; zearalenone [PMID 19371625].
TSKU is in a complex with AHR; ARNT; ESR1; NRIP1; RORA.